lipid A-core biosynthesis (E. coli K-12)

Organism: Escherichia coli K-12 MG1655
Source: EcoCyc 27.1

Reaction steps:
1. α-D-Kdo-(2→4)-α-D-Kdo-(2→6)-lipid A + ADP-L-glycero-β-D-manno-heptose => heptosyl-Kdo2-lipid A + ADP + H+ (EC 2.4.99.23; RXN0-5118)
   enzyme: ADP-heptose:Kdo2-lipid A heptosyltransferase, encoded by waaC (b3621); Km α-D-Kdo-(2→4)-α-D-Kdo-(2→6)-lipid A 9 µM; kcat α-D-Kdo-(2→4)-α-D-Kdo-(2→6)-lipid A 4.7 /s; evidence: experimental, PMID 11054112, 22059588. Note: Addition of detergent (Triton X-100) increases activity of the enzyme [PMID 22059588].
2. heptosyl-Kdo2-lipid A + ADP-L-glycero-β-D-manno-heptose => H+ + (heptosyl)2-Kdo2-lipid A + ADP (EC 2.4.99.24; RXN0-5061)
   enzyme: ADP-heptose—LPS heptosyltransferase, encoded by waaF (b3620); Km heptosyl-Kdo2-lipid A 0.41 µM, ADP-L-glycero-β-D-manno-heptose 0.57 µM; kcat heptosyl-Kdo2-lipid A 0.33 /s, ADP-L-glycero-β-D-manno-heptose 0.47 /s; evidence: experimental, PMID 11093236, 11054112, 35861590. Note: ADP-L-glycero-β-D-manno-heptopyranose is the sole physiological sugar donor for WaaL [PMID 11717579]. Purified HepII binds the native sugar donor with a KD of 0.66 µM and a sugar acceptor analogue (O-deacylated-Hep-Kdo2-Lipid A) with a KD of 0.48 µM [PMID 35861590].
3. (heptosyl)2-Kdo2-lipid A + ATP => α-Hep-(1→3)-4-O-phospho-α-Hep-(1→5)-[α-Kdo-(2→4)]-α-Kdo-(2→6)-lipid A (E. coli) + ADP + H+ (EC 2.7.1.235; RXN-22461)
   enzyme: lipopolysaccharide core heptose (I) kinase, encoded by waaP (b3630); cofactors: Mg2+; evidence: experimental, PMID 9756860, 11069912. Note: Lipopolysaccharide (LPS) purified from a waaP mutant was used as the acceptor in the in vitro assay. Mg2+ was required for activity and Ca2+ could not substitute [PMID 11069912].
4. ADP-L-glycero-β-D-manno-heptose + α-Hep-(1→3)-4-O-phospho-α-Hep-(1→5)-[α-Kdo-(2→4)]-α-Kdo-(2→6)-lipid A (E. coli) => (heptosyl)3-Kdo2-lipid A-phosphate (E. coli) + ADP + H+ (EC 2.4.99.25; RXN-22462)
   enzyme: lipopolysaccharide core heptosyltransferase, encoded by waaQ (b3632); evidence: experimental, PMID 9756860, 25957775. Note: A GFP-tagged fusion protein was purified and characterized by [PMID 25957775].
5. UDP-α-D-glucose + (heptosyl)3-Kdo2-lipid A-phosphate (E. coli) => glucosyl-(heptosyl)3-Kdo2-lipid A-phosphate + UDP + H+ (EC 2.4.1; RXN-22463)
   enzyme: lipopolysaccharide glucosyltransferase, encoded by waaG (b3631); inhibited by Ni2+, Co2+, Ca2+, Cu2+, Mg2+, Zn2+; evidence: experimental, PMID 368061, 24479701
6. glucosyl-(heptosyl)3-Kdo2-lipid A-phosphate + ATP => H+ + glucosyl-(heptosyl)3-Kdo2-lipid A-bisphosphate + ADP (EC 2.7.1; RXN0-5123)
   enzyme: lipopolysaccharide core heptose (II) kinase, encoded by waaY (b3625); evidence: experimental, PMID 9756860
7. UDP-α-D-galactose + glucosyl-(heptosyl)3-Kdo2-lipid A-bisphosphate => H+ + galactosyl-glucosyl-(heptosyl)3-Kdo2-lipid A-bisphosphate + UDP (EC 2.4.1; RXN0-5124)
   enzyme: lipopolysaccharide 1,6-galactosyltransferase, encoded by waaB (b3628); evidence: experimental, PMID 1624461, 24479701. Note: In vitro, the activity of the purified enzyme was measured with the unphosphorylated substrate glucosyl-(heptosyl)2-Kdo2-lipid A, the product of WaaG [PMID 24479701].
8. UDP-α-D-glucose + galactosyl-glucosyl-(heptosyl)3-Kdo2-lipid A-bisphosphate => H+ + galactosyl-(glucosyl)2-(heptosyl)3-Kdo2-lipid A-bisphosphate + UDP (EC 2.4.1.73; RXN0-5125)
   enzyme: UDP-D-glucose:(glucosyl)LPS α-1,3-glucosyltransferase, encoded by waaO (b3627); cofactors: Mg2+; evidence: experimental, PMID 1624461, 9765561, 24479701. Note: In vitro the activity of the purified enzyme was measured using [32P]galactosyl-glucosyl-heptosyl2-1-dephospho-Kdo2-lipid A as acceptor [PMID 24479701].
9. UDP-α-D-glucose + galactosyl-(glucosyl)2-(heptosyl)3-Kdo2-lipid A-bisphosphate => H+ + galactosyl-(glucosyl)3-(heptosyl)3-Kdo2-lipid A-bisphosphate + UDP (EC 2.4.1.58; RXN0-5126)
   enzyme: lipopolysaccharide glucosyltransferase, encoded by waaJ (b3626); evidence: experimental, PMID 10234827, 17631498
10. galactosyl-(glucosyl)3-(heptosyl)3-Kdo2-lipid A-bisphosphate + ADP-L-glycero-β-D-manno-heptose => lipid A-core oligosaccharide (E. coli K-12 core type) + ADP + H+ (EC 2.4.1; RXN0-5127)
   enzyme: ADP-heptose:LPS heptosyltransferase 4, encoded by waaU (b3623); evidence: computational, PMID 9535865

Genes (10): waaC, waaF, waaP, waaQ, waaG, waaY, waaB, waaO, waaJ, waaU

Identifier: LIPA-CORESYN-PWY
Pathway class: Lipid A-core Biosynthesis
Part of: superpathway of Kdo2-lipid A biosynthesis
Linked pathways: UDP-α-D-galactose -> UDP-α-D-galactose biosynthesis; UDP-α-D-glucose -> UDP-α-D-glucose biosynthesis; ADP-L-glycero-β-D-manno-heptose -> ADP-L-glycero-β-D-manno-heptose biosynthesis; lipid A-core oligosaccharide (E. coli K-12 core type) -> a lipid A-core oligosaccharide [in] + ATP [in] + H2O [in] => a lipid A-core oligosaccharide [out] + ADP [in] + phosphate [in] + H+ [in]; α-D-Kdo-(2→4)-α-D-Kdo-(2→6)-lipid A -> (Kdo)2-lipid A biosynthesis (E. coli)
Evidence: experimental
References: PMID 12045108
